Automatic matches of the figure's words to Homo sapiens gene names (unchecked): NF1, PAM, DRG2, MYO15A, NLK, PSMD11

Caption: Inactivating gene fusions of NF1 in lung cancer. A, NF1 protein schematic and the observed fusion breaks (red arrows) in the index cases are displayed on top. Recurrent NF1 fusions with partners (GOSR1, PSMD11, NLK, DRG2 and MYO15A antisense) resulted in loss of the NF1 gene as illustrated by the corresponding fusion protein structure below. Index samples are indicated in parenthesis and the numbers over the protein schematic indicate total amino acids. Red # symbol indicate protein truncation due to out-of-frame ORFs from fusion transcript analysis. B, UCSC browser view of genomic location of NF1 gene and its fusion partners (Top). Schematic representation of various NF1 rearrangements on chromosome 17 identified in lung cancer (Bottom).
Paper: Transcriptome Meta-Analysis of Lung Cancer Reveals Recurrent Aberrations in NRG1 and Hippo Pathway Genes. Saravana M. Dhanasekaran, et al. Nat Commun. 2014;5:5893-5893. PMC4274748, Fig. 4
Pathway figure: Inactivating gene fusions of NF1 in lung cancer
